Pathway: L-methionine biosynthesis via salvage pathway
Organism: Oceanobacillus iheyensis (strain DSM 14371 / CIP 107618 / JCM 11309 / KCTC 3954 / HTE831)

Class: Amino-acid biosynthesis

Sub-pathway: S-methyl-5-thio-alpha-D-ribose 1-phosphate from S-methyl-5'-thioadenosine (hydrolase route)
Step 1 of 2: 5'-methylthioadenosine/S-adenosylhomocysteine nucleosidase, gene mtnN (OB2000), UniProt Q8EPT8, EC 3.2.2.9
  S-adenosyl-L-homocysteine + H2O = S-(5-deoxy-D-ribos-5-yl)-L-homocysteine + adenine [RHEA:17805]
  S-methyl-5'-thioadenosine + H2O = 5-(methylsulfanyl)-D-ribose + adenine [RHEA:13617]
  5'-deoxyadenosine + H2O => 5-deoxy-D-ribose + adenine [RHEA:29859]
  Function: Catalyzes the irreversible cleavage of the glycosidic bond in both 5'-methylthioadenosine (MTA) and S-adenosylhomocysteine (SAH/AdoHcy) to adenine and the corresponding thioribose, 5'-methylthioribose and S-ribosylhomocysteine, respectively. Also cleaves 5'-deoxyadenosine, a toxic by-product of radical S-adenosylmethionine (SAM) enzymes, into 5-deoxyribose and adenine.
  Evidence for the pathway: by sequence model
